Relations of Homo sapiens B3GNT5 in KEGG, through Pathway Commons
Pathway Commons derived these pairs by rule from the database's reactions. Any PMIDs belong to those reactions, and may not test the pair.

B3GNT5 catalyses a step that follows the step catalysed by ENTPD3; EXTL3; GBGT1; GCNT3; GCNT4; GLA; GYS2; LFNG; MGAT5B; OGT; PLOD3; PNPT1; POMGNT1.
B3GNT5 catalyses a step that precedes the step catalysed by AK3; B3GLCT; ENTPD3; ENTPD5; EXTL3; GBGT1; GCNT3; GCNT4; GXYLT1; LFNG; MGAT5B; OGT; PLOD3; PNPT1; POGLUT1; POMGNT1.